Pathway figure: Quercetin apoptotic mechanism via death ligand and mitochondrial membrane
Paper: Quercetin and Its Nano-Scale Delivery Systems in Prostate Cancer Therapy: Paving the Way for Cancer Elimination and Reversing Chemoresistance. Yaseen Hussain, et al. Cancers (Basel). 2021 Apr;13(7):1602. PMC8036441, F5
Possible Homo sapiens genes, matched automatically to the figure's text: BAX, BAD, MT-CO2
Possible Mus musculus genes, matched automatically to the figure's text: Bax, Bad, mt-Co2

Caption: Quercetin apoptotic mechanism via death ligand and mitochondrial membrane. Following the intrinsic pathway, quercetin causes massive release of Cyt-c from the mitochondrial intramembranous space and induces apoptosomes. Furthermore, via blebbing, DNA fragmentation, and cytoskeleton contraction, it paves the way to apoptosis. On the other hand, through the extrinsic pathway, quercetin initiates caspase-8, which leads to apoptosis. A substantial increase in JNK and cdc cyclin B while decreasing heat shock proteins by quercetin also promotes therapy of prostate cancer. Bcl-xL, B-cell lymphoma extra-large; Bcl-2, B-cell lymphoma-2; Cyt-c, cytochrome c; JNK, c-jun N terminal kinase; ERK, extracellular signal regulated kinase; PARP, poly ADP-ribose polymerase; PI3K, phosphoinositide 3 kinase; Akt, serine/threonine specific protein kinase.
